# CDH6
Organism: Homo sapiens
Protein name: Cadherin-6

Receptors in cell-cell communication lists:
- CDH10 (Cadherin-10): listed by ConnectomeDB2025, NicheNet v1; inferred from the human pair; predicted; PMID 29742438
- CDH6 (Cadherin-6): listed by CellPhoneDB v5, ConnectomeDB2025; Adhesion by Cadherin; adhesion-adhesion; inferred from the human pair; PMID 29742438
- CDH9 (Cadherin-9): listed by ConnectomeDB2025, NicheNet v1; inferred from the human pair; predicted; PMID 29742438
- CNTN1 (Contactin-1): listed by Cellinker (via LIANA), NicheNet v2
- PTGFRN (Prostaglandin F2 receptor negative regulator): listed by Cellinker (via LIANA), NicheNet v2
- CDH18 (Cadherin-18): listed by NicheNet v1; predicted
- CDH19 (Cadherin-19): listed by NicheNet v1; predicted
- CDH7 (Cadherin-7): listed by NicheNet v1; predicted